MYRF: pathway-derived functional interactions
Reactome functional interaction network. Organism: Homo sapiens.

MYRF is acted on by [expression control] CTCF, CTCFL.